Reaction: ipecoside glucohydrolase
KEGG reaction R13191

Equation:
Ipecoside + H2O <=> Ipecoside aglycone + D-Glucose

Compounds:
H2O (C00001, H2O)
D-Glucose (C00031, C6H12O6)
Ipecoside (C09464, C27H35NO12)
Ipecoside aglycone (C22694, C21H25NO7)

Pathways:
Isoquinoline alkaloid biosynthesis (map00950)

Enzymes:
ipecoside beta-D-glucosidase (EC 3.2.1.220)

Orthologs:
ipecoside beta-D-glucosidase (GLU1, K22092)

Cross-references:
RHEA: 78746
